Organism: Rhodospirillum centenum SW
Source: RegPrecise 3
Regulator type: Transcription factor
Regulation mode: repressor (activator)
Size: 31 genes in 10 operons
Method: comparative genomics reconstruction; positions are relative to the first gene's start codon

Regulated operons:
Operon fcuA-RC1_3893-COG3182
  Site: TATGCAATTTAGAAGCGTT at -90 (score 3.6)
  fcuA (RC1_3892): TonB-dependent siderophore receptor
  RC1_3893: Hypothetical protein
  COG3182 (RC1_3894): PepSY-associated TM helix domain protein
Operon fhuA-RC1_3216-RC1_3217-COG3182
  Site: AATGATAACCATTCTCATG at -164 (score 5)
  fhuA (RC1_3215): TonB-dependent siderophore receptor
  RC1_3216: Hypothetical protein
  RC1_3217: Hypothetical protein
  COG3182 (RC1_3218): PepSY-associated TM helix domain protein
Operon bfd
  Site: GCTGCGATTGATTTGCATT at -57 (score 5.1)
  bfd (RC1_3427): Bacterioferritin-associated ferredoxin
Operon fecI3-fecR4-omp14-piuB
  Site: CTTGATAATGCCTCGCATT at -68 (score 4.6)
  fecI3 (RC1_3812): Sigma factor, ECF subfamily
  fecR4 (RC1_3811): Fe2+-dicitrate sensor, membrane component
  omp14 (RC1_3810): TonB-dependent siderophore receptor
  piuB (RC1_3809): Iron-uptake factor PiuB
Operon omp17-RC1_3857-hmuS-hmuT-hmuU-hmuV
  Site: AATGCGAACAACTCGCATT at -149 (score 5.5)
  omp17 (RC1_3856): TonB-dependent siderophore receptor
  RC1_3857: Hypothetical protein
  hmuS (RC1_3858): Hemin transport protein HmuS
  hmuT (RC1_3859): Hemin-binding periplasmic protein HmuT precursor, putative
  hmuU (RC1_3860): Hemin transport system permease protein HmuU, putative
  hmuV (RC1_3861): Hemin transport system ATP-binding protein HmuV, putative
Operon fepA-RC1_0332-RC1_0331-COG3182-PF11804
  Site: AATAAGAATGACTCGCATT at -240 (score 5.4)
  fepA (RC1_0333): TonB-dependent siderophore receptor
  RC1_0332: Predicted hydrolase of the alpha/beta superfamily
  RC1_0331: Iron uptake protein
  COG3182 (RC1_0330): PepSY-associated TM helix domain protein
  PF11804 (RC1_0328): iron uptake protein
Operon omp16
  Site: ATTGCGAATCGCTCGCATT at -68 (score 5.6)
  omp16 (RC1_3980): TonB-dependent siderophore receptor
Operon omp9-COG3182
  Site: ATTGATATTGACTCGCAAT at -78 (score 5.3)
  omp9 (RC1_0945): TonB-dependent siderophore receptor
  COG3182 (RC1_0946): PepSY-associated TM helix domain protein
Operon feoA-feoB
  Site: GGTGCGACTTGTTCGCATT at -86 (score 4.6)
  feoA (RC1_2449): Ferrous iron transport protein A
  feoB (RC1_2448): Ferrous iron transport protein B
Operon exbB-exbD-tonB
  Site: GTTGATTATCATTCGCACT at -86 (score 4.3)
  exbB (RC1_3833): biopolymer transport ExbB protein
  exbD (RC1_3834): biopolymer transport ExbD protein
  tonB (RC1_3835): Ferric siderophore transport system, periplasmic binding protein TonB

Regulon: Fur regulon
Biological process: Iron homeostasis
Effector: Iron ion, (Fe2+)
Regulator family: FUR
Regulator locus tag: RC1_2558
Regulog: Fur - Rhodospirillales
